Organism: Sus scrofa
Source: CORUM
Cell line: eye
Purification: affinity chromatography technologies; coimmunoprecipitation
Reference: PMID 12058047

Subunits (3):
- BEST1 (bestrophin 1): Bestrophin-1
- PPP2CA (protein phosphatase 2 catalytic subunit alpha): Serine/threonine-protein phosphatase 2A catalytic subunit alpha isoform
- PPP2R1A (protein phosphatase 2 scaffold subunit Aalpha): Serine/threonine-protein phosphatase 2A 65 kDa regulatory subunit A alpha isoform

Complex: Bestrophin-protein phosphatase 2A complex
The interaction of bestrophin and PP2A suggests that phosphorylation or dephosphorylation of bestrophin may act as the on/off switch for the light peak or modulate its amplitude or timing.
Functions: chloride transport; ion channel activity; signaling; detection of light stimulus; response to light stimulus; visual perception
